5,8-Dihydroxypsoralen
KEGG compound C22444

Properties:
* Formula: C11H6O5
* Exact mass: 218.0215
* Mol weight: 218.16

Reactions:
* Xanthotoxol <=> 5,8-Dihydroxypsoralen (R12887)
* Bergaptol <=> 5,8-Dihydroxypsoralen (R12888)
* 5,8-Dihydroxypsoralen <=> 8-Hydroxybergapten (R12889)
* 5,8-Dihydroxypsoralen <=> 5-Hydroxyxanthotoxin (R12890)
* Psoralen <=> 5,8-Dihydroxypsoralen (R12893)

Pathways:
* Biosynthesis of various plant secondary metabolites (map00999)

Cross-references:
* CAS: 14348-23-3
* PubChem: 497619803
